Organism: Helicobacter pylori (Campylobacter pylori)

Sub-pathway: L-cystathionine from O-succinyl-L-homoserine
Step 1 of 1: Cystathionine gamma-synthase, gene metB, UniProt Q1M0P5, EC 2.5.1.48
  O-succinyl-L-homoserine + L-cysteine = L,L-cystathionine + succinate + H(+) [RHEA:20397]
  Cofactors: pyridoxal 5'-phosphate
  Regulation: Four natural products, alpha-lapachone, 9-hydroxy-alpha-lapachone, Paulownin, and Yangambin, show strong inhibitory activities against CGS. All these four inhibitors prevent the binding of OSHS to CGS in a non-competitive fashion. These compounds are specific inhibitors against CGS from H.pylori relative to E.coli since they exhibit very low inhibition activities against CGS from E.coli.
  Location: Cytoplasm

Pathway: L-methionine biosynthesis via de novo pathway (amino-acid biosynthesis) in Helicobacter pylori (Campylobacter pylori).
